A drug

[Properties]
- Formula: C5H8FNO2
- Exact mass: 132.0564
- Mol weight: 133.12

[Efficacy]
- Diagnostic, Radioactive agent

The drug described above: Fluciclovine F-18 (USAN)
KEGG drug D10860
Also called: Fluciclovine (18F) (INN); Axumin (TN)

[Classification]
- Anatomical Therapeutic Chemical (ATC) classification > V VARIOUS > V09 DIAGNOSTIC RADIOPHARMACEUTICALS > V09I TUMOUR DETECTION > V09IX Other diagnostic radiopharmaceuticals for tumour detection > V09IX12 Fluciclovine (18F)
- Therapeutic category of drugs in Japan > 4  Agents affecting cellular function > 43  Radioactive drugs > 430  Radioactive drugs > 4300  Radioactive drugs
- New drug approvals in Europe [br08329.html] > European public assessment reports (EPAR) authorised medicine
- New drug approvals in Japan [br08318.html] > Drugs with new active ingredients
- New drug approvals in the USA, Europe and Japan [br08328.html] > Approval dates by FDA, EMA and PMDA

[Comment]
- Agent for positron emission tomography (PET) in men with suspected prostate cancer recurrence
- Therapeutic category: 4300
- ATC code: V09IX12
- Product: D10860<JP/US>

[Cross-references]
- CAS: 222727-39-1
- PubChem: 319902660
